Type: protein
Organism: Homo sapiens

Curated causal relations that act on it:
1. F2R (Proteinase-activated receptor 1) up-regulates the activity of [this protein] by binding.
  Evidence (PMID 31160049; Homo sapiens; GPCR-Ga dataset): Here we systematically quantified ligand-induced interactions between 148 GPCRs and all 11 unique G alpha subunit C-termini. For each receptor, we probed chimeric G alpha subunit activation via a transforming growth factor-alpha (TGF alpha) shedding response in HEK293 cells lacking endogenous Gq/11- and G12/13- signaling.   We defined positive coupling if any member of the subfamily scored LogRAi ≥ -1 and negative coupling if all of the members scored LogRAi < -1 (Figure 3A-B). ROC analysis gives AUC = 0.78 (Figure S4A) when considering high-confidence known coupling data and suggested a threshold of LogRAi ≥ -1.0 for defining true couplings.   The score associated to this interaction has a LogRAi ≥ -1.0.
  Evidence (PMID 35302493; Homo sapiens, HEK-293A cell; Subtype(s): Gq; Source: Bouvier; Cell line: HEK293T (Bouvier); % of 1' G protein subtype (GproteinDb merged): 93%): This study describes the development and validation of a genetically encoded ebBRET-based biosensor platform allowing live-cell mapping of GPCR-G protein coupling preferences covering 12 heterotrimeric G proteins. Profiling of 100 therapeutically relevant human GPCRs resulted in 1500 pathway-specific concentration-response curves and revealed a great diversity of coupling profiles ranging from exquisite selectivity to broad promiscuity.In our dataset, which is the first using unmodified GPCRs and Gα proteins (except for Gs), 29% of the receptors coupled to only one family, whereas others displayed more promiscuity by coupling to 2, 3, or 4 families (36%, 25%, and 10%, respectively).
2. F2RL1 (Proteinase-activated receptor 2) up-regulates the activity of [this protein] by binding.
  Evidence (PMID 31160049; Homo sapiens, HEK-293A cell; GPCR-Ga dataset): Here we systematically quantified ligand-induced interactions between 148 GPCRs and all 11 unique G alpha subunit C-termini. For each receptor, we probed chimeric G alpha subunit activation via a transforming growth factor-alpha (TGF alpha) shedding response in HEK293 cells lacking endogenous Gq/11- and G12/13- signaling.   We defined positive coupling if any member of the subfamily scored LogRAi ≥ -1 and negative coupling if all of the members scored LogRAi < -1 (Figure 3A-B). ROC analysis gives AUC = 0.78 (Figure S4A) when considering high-confidence known coupling data and suggested a threshold of LogRAi ≥ -1.0 for defining true couplings.   The score associated to this interaction has a LogRAi ≥ -1.0.
  Evidence (PMID 35302493; Homo sapiens, HEK-293A cell; Subtype(s): Gq; Source: Bouvier; Cell line: HEK293T (Bouvier); % of 1' G protein subtype (GproteinDb merged): 71%): This study describes the development and validation of a genetically encoded ebBRET-based biosensor platform allowing live-cell mapping of GPCR-G protein coupling preferences covering 12 heterotrimeric G proteins. Profiling of 100 therapeutically relevant human GPCRs resulted in 1500 pathway-specific concentration-response curves and revealed a great diversity of coupling profiles ranging from exquisite selectivity to broad promiscuity.In our dataset, which is the first using unmodified GPCRs and Gα proteins (except for Gs), 29% of the receptors coupled to only one family, whereas others displayed more promiscuity by coupling to 2, 3, or 4 families (36%, 25%, and 10%, respectively).
3. F2RL3 (Proteinase-activated receptor 4) up-regulates the activity of [this protein] by binding.
  Evidence (PMID 31160049; Homo sapiens, HEK-293A cell; GPCR-Ga dataset): Here we systematically quantified ligand-induced interactions between 148 GPCRs and all 11 unique G alpha subunit C-termini. For each receptor, we probed chimeric G alpha subunit activation via a transforming growth factor-alpha (TGF alpha) shedding response in HEK293 cells lacking endogenous Gq/11- and G12/13- signaling.   We defined positive coupling if any member of the subfamily scored LogRAi ≥ -1 and negative coupling if all of the members scored LogRAi < -1 (Figure 3A-B). ROC analysis gives AUC = 0.78 (Figure S4A) when considering high-confidence known coupling data and suggested a threshold of LogRAi ≥ -1.0 for defining true couplings.   The score associated to this interaction has a LogRAi ≥ -1.0.
4. FFAR1 (Free fatty acid receptor 1) up-regulates the activity of [this protein] by binding.
  Evidence (PMID 31160049; Homo sapiens, HEK-293A cell; GPCR-Ga dataset): Here we systematically quantified ligand-induced interactions between 148 GPCRs and all 11 unique G alpha subunit C-termini. For each receptor, we probed chimeric G alpha subunit activation via a transforming growth factor-alpha (TGF alpha) shedding response in HEK293 cells lacking endogenous Gq/11- and G12/13- signaling.   We defined positive coupling if any member of the subfamily scored LogRAi ≥ -1 and negative coupling if all of the members scored LogRAi < -1 (Figure 3A-B). ROC analysis gives AUC = 0.78 (Figure S4A) when considering high-confidence known coupling data and suggested a threshold of LogRAi ≥ -1.0 for defining true couplings.   The score associated to this interaction has a LogRAi ≥ -1.0.
5. FFAR2 (Free fatty acid receptor 2) up-regulates the activity of [this protein] by binding.
  Evidence (PMID 31160049; Homo sapiens, HEK-293A cell; GPCR-Ga dataset): Here we systematically quantified ligand-induced interactions between 148 GPCRs and all 11 unique G alpha subunit C-termini. For each receptor, we probed chimeric G alpha subunit activation via a transforming growth factor-alpha (TGF alpha) shedding response in HEK293 cells lacking endogenous Gq/11- and G12/13- signaling.   We defined positive coupling if any member of the subfamily scored LogRAi ≥ -1 and negative coupling if all of the members scored LogRAi < -1 (Figure 3A-B). ROC analysis gives AUC = 0.78 (Figure S4A) when considering high-confidence known coupling data and suggested a threshold of LogRAi ≥ -1.0 for defining true couplings.   The score associated to this interaction has a LogRAi ≥ -1.0.
  Evidence (PMID 35302493; Homo sapiens, HEK-293A cell; Subtype(s): Gq; Source: Bouvier; Cell line: HEK293T (Bouvier); % of 1' G protein subtype (GproteinDb merged): 87%): This study describes the development and validation of a genetically encoded ebBRET-based biosensor platform allowing live-cell mapping of GPCR-G protein coupling preferences covering 12 heterotrimeric G proteins. Profiling of 100 therapeutically relevant human GPCRs resulted in 1500 pathway-specific concentration-response curves and revealed a great diversity of coupling profiles ranging from exquisite selectivity to broad promiscuity.In our dataset, which is the first using unmodified GPCRs and Gα proteins (except for Gs), 29% of the receptors coupled to only one family, whereas others displayed more promiscuity by coupling to 2, 3, or 4 families (36%, 25%, and 10%, respectively).
6. FFAR4 (Free fatty acid receptor 4) up-regulates the activity of [this protein] by binding.
  Evidence (PMID 31160049; Homo sapiens, HEK-293A cell; GPCR-Ga dataset): Here we systematically quantified ligand-induced interactions between 148 GPCRs and all 11 unique G alpha subunit C-termini. For each receptor, we probed chimeric G alpha subunit activation via a transforming growth factor-alpha (TGF alpha) shedding response in HEK293 cells lacking endogenous Gq/11- and G12/13- signaling.   We defined positive coupling if any member of the subfamily scored LogRAi ≥ -1 and negative coupling if all of the members scored LogRAi < -1 (Figure 3A-B). ROC analysis gives AUC = 0.78 (Figure S4A) when considering high-confidence known coupling data and suggested a threshold of LogRAi ≥ -1.0 for defining true couplings.   The score associated to this interaction has a LogRAi ≥ -1.0.
7. FZD3 (Frizzled-3) up-regulates [this protein] by binding.
  Evidence (PMID 14977528; Homo sapiens): Gpcrs signal through four relatively small families of galfa proteins (galfas, galfai/o, galfaq, and galfa12/13), and if fzd receptors are classic gpcrs, they should signal through one of these four galfa families.
8. GALR2 (Galanin receptor type 2) up-regulates the activity of [this protein] by binding.
  Evidence (PMID 31160049; Homo sapiens, HEK-293A cell; GPCR-Ga dataset): Here we systematically quantified ligand-induced interactions between 148 GPCRs and all 11 unique G alpha subunit C-termini. For each receptor, we probed chimeric G alpha subunit activation via a transforming growth factor-alpha (TGF alpha) shedding response in HEK293 cells lacking endogenous Gq/11- and G12/13- signaling.   We defined positive coupling if any member of the subfamily scored LogRAi ≥ -1 and negative coupling if all of the members scored LogRAi < -1 (Figure 3A-B). ROC analysis gives AUC = 0.78 (Figure S4A) when considering high-confidence known coupling data and suggested a threshold of LogRAi ≥ -1.0 for defining true couplings.   The score associated to this interaction has a LogRAi ≥ -1.0.
  Evidence (PMID 37742189; Homo sapiens, HEK-293A cell; Subtype(s): Gq; Source: Martemyanov; Cell line: HEK293T (Martemyanov); % of 1' G protein subtype (GproteinDb merged): 100%): Here, we quantitatively measure the enzymatic activity of GPCRs in living cells and reveal the G protein selectivity of 124 GPCRs with the exact rank order of their G protein preference. Using this information, we establish a classification of GPCRs by functional selectivity, discover the existence of a G12/13-coupled receptor, G15-coupled receptors, and a variety of subclasses for Gi/o-, Gq-, and Gs-coupled receptors, culminating in development of the predictive algorithm of G protein selectivity.
9. GCGR (Glucagon receptor) up-regulates the activity of [this protein] by binding.
  Evidence (PMID 37742189; Homo sapiens, HEK-293A cell; Subtype(s): Gq; Source: Bouvier, Martemyanov; Cell line: HEK293T (Bouvier, Martemyanov); % of 1' G protein subtype (GproteinDb merged): 30%): Here, we quantitatively measure the enzymatic activity of GPCRs in living cells and reveal the G protein selectivity of 124 GPCRs with the exact rank order of their G protein preference. Using this information, we establish a classification of GPCRs by functional selectivity, discover the existence of a G12/13-coupled receptor, G15-coupled receptors, and a variety of subclasses for Gi/o-, Gq-, and Gs-coupled receptors, culminating in development of the predictive algorithm of G protein selectivity.
  Evidence (PMID 35302493; Homo sapiens, HEK-293A cell; Subtype(s): Gq; Source: Bouvier, Martemyanov; Cell line: HEK293T (Bouvier, Martemyanov); % of 1' G protein subtype (GproteinDb merged): 30%): This study describes the development and validation of a genetically encoded ebBRET-based biosensor platform allowing live-cell mapping of GPCR-G protein coupling preferences covering 12 heterotrimeric G proteins. Profiling of 100 therapeutically relevant human GPCRs resulted in 1500 pathway-specific concentration-response curves and revealed a great diversity of coupling profiles ranging from exquisite selectivity to broad promiscuity.In our dataset, which is the first using unmodified GPCRs and Gα proteins (except for Gs), 29% of the receptors coupled to only one family, whereas others displayed more promiscuity by coupling to 2, 3, or 4 families (36%, 25%, and 10%, respectively).
10. GHSR (Growth hormone secretagogue receptor type 1) up-regulates the activity of [this protein] by binding.
  Evidence (PMID 35302493; Homo sapiens, HEK-293A cell; Subtype(s): Gq; Source: Bouvier; Cell line: HEK293T (Bouvier); % of 1' G protein subtype (GproteinDb merged): 90%): This study describes the development and validation of a genetically encoded ebBRET-based biosensor platform allowing live-cell mapping of GPCR-G protein coupling preferences covering 12 heterotrimeric G proteins. Profiling of 100 therapeutically relevant human GPCRs resulted in 1500 pathway-specific concentration-response curves and revealed a great diversity of coupling profiles ranging from exquisite selectivity to broad promiscuity.In our dataset, which is the first using unmodified GPCRs and Gα proteins (except for Gs), 29% of the receptors coupled to only one family, whereas others displayed more promiscuity by coupling to 2, 3, or 4 families (36%, 25%, and 10%, respectively).
  Evidence (PMID 31160049; Homo sapiens, HEK-293A cell; GPCR-Ga dataset): Here we systematically quantified ligand-induced interactions between 148 GPCRs and all 11 unique G alpha subunit C-termini. For each receptor, we probed chimeric G alpha subunit activation via a transforming growth factor-alpha (TGF alpha) shedding response in HEK293 cells lacking endogenous Gq/11- and G12/13- signaling.   We defined positive coupling if any member of the subfamily scored LogRAi ≥ -1 and negative coupling if all of the members scored LogRAi < -1 (Figure 3A-B). ROC analysis gives AUC = 0.78 (Figure S4A) when considering high-confidence known coupling data and suggested a threshold of LogRAi ≥ -1.0 for defining true couplings.   The score associated to this interaction has a LogRAi ≥ -1.0.
11. GNRHR (Gonadotropin-releasing hormone receptor) up-regulates the activity of [this protein] by binding.
  Evidence (PMID 35302493; Homo sapiens, HEK-293A cell; Subtype(s): Gq; Source: Bouvier; Cell line: HEK293T (Bouvier); % of 1' G protein subtype (GproteinDb merged): 100%): This study describes the development and validation of a genetically encoded ebBRET-based biosensor platform allowing live-cell mapping of GPCR-G protein coupling preferences covering 12 heterotrimeric G proteins. Profiling of 100 therapeutically relevant human GPCRs resulted in 1500 pathway-specific concentration-response curves and revealed a great diversity of coupling profiles ranging from exquisite selectivity to broad promiscuity.In our dataset, which is the first using unmodified GPCRs and Gα proteins (except for Gs), 29% of the receptors coupled to only one family, whereas others displayed more promiscuity by coupling to 2, 3, or 4 families (36%, 25%, and 10%, respectively).
  Evidence (PMID 31160049; Homo sapiens, HEK-293A cell; GPCR-Ga dataset): Here we systematically quantified ligand-induced interactions between 148 GPCRs and all 11 unique G alpha subunit C-termini. For each receptor, we probed chimeric G alpha subunit activation via a transforming growth factor-alpha (TGF alpha) shedding response in HEK293 cells lacking endogenous Gq/11- and G12/13- signaling.   We defined positive coupling if any member of the subfamily scored LogRAi ≥ -1 and negative coupling if all of the members scored LogRAi < -1 (Figure 3A-B). ROC analysis gives AUC = 0.78 (Figure S4A) when considering high-confidence known coupling data and suggested a threshold of LogRAi ≥ -1.0 for defining true couplings.   The score associated to this interaction has a LogRAi ≥ -1.0.
12. GPER1 (G protein-coupled estrogen receptor 1) up-regulates [this protein] by binding.
  Evidence (PMID 22203955; Homo sapiens, neutrophil): However, grpr preferentially couples to galfaq proteins.
13. GPR119 (Glucose-dependent insulinotropic receptor) up-regulates the activity of [this protein] by binding.
  Evidence (PMID 31160049; Homo sapiens, HEK-293A cell; GPCR-Ga dataset): Here we systematically quantified ligand-induced interactions between 148 GPCRs and all 11 unique G alpha subunit C-termini. For each receptor, we probed chimeric G alpha subunit activation via a transforming growth factor-alpha (TGF alpha) shedding response in HEK293 cells lacking endogenous Gq/11- and G12/13- signaling.   We defined positive coupling if any member of the subfamily scored LogRAi ≥ -1 and negative coupling if all of the members scored LogRAi < -1 (Figure 3A-B). ROC analysis gives AUC = 0.78 (Figure S4A) when considering high-confidence known coupling data and suggested a threshold of LogRAi ≥ -1.0 for defining true couplings.   The score associated to this interaction has a LogRAi ≥ -1.0.
14. GPR132 (Probable G protein-coupled receptor 132) up-regulates the activity of [this protein] by binding.
  Evidence (PMID 31160049; Homo sapiens, HEK-293A cell; GPCR-Ga dataset): Here we systematically quantified ligand-induced interactions between 148 GPCRs and all 11 unique G alpha subunit C-termini. For each receptor, we probed chimeric G alpha subunit activation via a transforming growth factor-alpha (TGF alpha) shedding response in HEK293 cells lacking endogenous Gq/11- and G12/13- signaling.   We defined positive coupling if any member of the subfamily scored LogRAi ≥ -1 and negative coupling if all of the members scored LogRAi < -1 (Figure 3A-B). ROC analysis gives AUC = 0.78 (Figure S4A) when considering high-confidence known coupling data and suggested a threshold of LogRAi ≥ -1.0 for defining true couplings.   The score associated to this interaction has a LogRAi ≥ -1.0.
15. GPR139 (Probable G protein-coupled receptor 139) up-regulates the activity of [this protein] by binding.
  Evidence (PMID 33886554; Homo sapiens, HBL-4 cell; Subtype(s): Gq; Source: Lambert; Cell line: HEK293 (Lambert); % of 1' G protein subtype (GproteinDb merged): 36%): Using this threshold G protein coupling was detected for 22 of the 48 receptors and 48 of the 240 pairings in our sample (Fig 3; S1 File). We detected constitutive coupling of 18 receptors to Gi1, 8 receptors to Gs, 6 receptors to Gq, 7 receptors to G13, and 9 receptors to G15. Of the 22 profiled receptors 11 are annotated for G protein coupling in the IUPHAR Guide to Pharmacology (GtoPdb), and within this set there was excellent agreement between our results and annotated coupling
16. GPR17 (Uracil nucleotide/cysteinyl leukotriene receptor) up-regulates the activity of [this protein] by binding.
  Evidence (PMID 31160049; Homo sapiens, HEK-293A cell; GPCR-Ga dataset): Here we systematically quantified ligand-induced interactions between 148 GPCRs and all 11 unique G alpha subunit C-termini. For each receptor, we probed chimeric G alpha subunit activation via a transforming growth factor-alpha (TGF alpha) shedding response in HEK293 cells lacking endogenous Gq/11- and G12/13- signaling.   We defined positive coupling if any member of the subfamily scored LogRAi ≥ -1 and negative coupling if all of the members scored LogRAi < -1 (Figure 3A-B). ROC analysis gives AUC = 0.78 (Figure S4A) when considering high-confidence known coupling data and suggested a threshold of LogRAi ≥ -1.0 for defining true couplings.   The score associated to this interaction has a LogRAi ≥ -1.0.
17. GPR26 (G protein-coupled receptor 26) up-regulates the activity of [this protein] by binding.
  Evidence (PMID 33886554; Homo sapiens, culture condition:styrene-grown cell; Subtype(s): Gq; Source: Lambert; Cell line: HEK293 (Lambert); % of 1' G protein subtype (GproteinDb merged): 17%): Using this threshold G protein coupling was detected for 22 of the 48 receptors and 48 of the 240 pairings in our sample (Fig 3; S1 File). We detected constitutive coupling of 18 receptors to Gi1, 8 receptors to Gs, 6 receptors to Gq, 7 receptors to G13, and 9 receptors to G15. Of the 22 profiled receptors 11 are annotated for G protein coupling in the IUPHAR Guide to Pharmacology (GtoPdb), and within this set there was excellent agreement between our results and annotated coupling
18. GPR39 (G protein-coupled receptor 39) up-regulates the activity of [this protein] by binding.
  Evidence (PMID 35302493; Homo sapiens, HEK-293A cell; Subtype(s): Gq; Source: Bouvier; Cell line: HEK293T (Bouvier); % of 1' G protein subtype (GproteinDb merged): 76%): This study describes the development and validation of a genetically encoded ebBRET-based biosensor platform allowing live-cell mapping of GPCR-G protein coupling preferences covering 12 heterotrimeric G proteins. Profiling of 100 therapeutically relevant human GPCRs resulted in 1500 pathway-specific concentration-response curves and revealed a great diversity of coupling profiles ranging from exquisite selectivity to broad promiscuity.In our dataset, which is the first using unmodified GPCRs and Gα proteins (except for Gs), 29% of the receptors coupled to only one family, whereas others displayed more promiscuity by coupling to 2, 3, or 4 families (36%, 25%, and 10%, respectively).
19. GPR4 (G protein-coupled receptor 4) up-regulates the activity of [this protein] by binding.
  Evidence (PMID 33886554; Homo sapiens, HEK-293A cell; Subtype(s): Gq; Source: Bouvier, Lambert; Cell line: HEK293T (Bouvier); HEK293 (Lambert); % of 1' G protein subtype (GproteinDb merged): 61%)
  Evidence (PMID 35302493; Homo sapiens, HEK-293A cell; Subtype(s): Gq; Source: Bouvier, Lambert; Cell line: HEK293T (Bouvier); HEK293 (Lambert); % of 1' G protein subtype (GproteinDb merged): 61%): This study describes the development and validation of a genetically encoded ebBRET-based biosensor platform allowing live-cell mapping of GPCR-G protein coupling preferences covering 12 heterotrimeric G proteins. Profiling of 100 therapeutically relevant human GPCRs resulted in 1500 pathway-specific concentration-response curves and revealed a great diversity of coupling profiles ranging from exquisite selectivity to broad promiscuity.In our dataset, which is the first using unmodified GPCRs and Gα proteins (except for Gs), 29% of the receptors coupled to only one family, whereas others displayed more promiscuity by coupling to 2, 3, or 4 families (36%, 25%, and 10%, respectively).
20. GPR68 (G protein-coupled receptor 68) up-regulates the activity of [this protein] by binding.
  Evidence (PMID 33886554; Homo sapiens, HEK-293A cell; Subtype(s): Gq; Source: Bouvier, Lambert; Cell line: HEK293T (Bouvier); HEK293 (Lambert); % of 1' G protein subtype (GproteinDb merged): 82%)
  Evidence (PMID 35302493; Homo sapiens, HEK-293A cell; Subtype(s): Gq; Source: Bouvier, Lambert; Cell line: HEK293T (Bouvier); HEK293 (Lambert); % of 1' G protein subtype (GproteinDb merged): 82%): This study describes the development and validation of a genetically encoded ebBRET-based biosensor platform allowing live-cell mapping of GPCR-G protein coupling preferences covering 12 heterotrimeric G proteins. Profiling of 100 therapeutically relevant human GPCRs resulted in 1500 pathway-specific concentration-response curves and revealed a great diversity of coupling profiles ranging from exquisite selectivity to broad promiscuity.In our dataset, which is the first using unmodified GPCRs and Gα proteins (except for Gs), 29% of the receptors coupled to only one family, whereas others displayed more promiscuity by coupling to 2, 3, or 4 families (36%, 25%, and 10%, respectively).
21. GPR87 (G protein-coupled receptor 87) up-regulates the activity of [this protein] by binding.
  Evidence (PMID 33886554; Homo sapiens, non-small cell lung cancer cell line; Subtype(s): Gq; Source: Lambert; Cell line: HEK293 (Lambert); % of 1' G protein subtype (GproteinDb merged): 22%): Using this threshold G protein coupling was detected for 22 of the 48 receptors and 48 of the 240 pairings in our sample (Fig 3; S1 File). We detected constitutive coupling of 18 receptors to Gi1, 8 receptors to Gs, 6 receptors to Gq, 7 receptors to G13, and 9 receptors to G15. Of the 22 profiled receptors 11 are annotated for G protein coupling in the IUPHAR Guide to Pharmacology (GtoPdb), and within this set there was excellent agreement between our results and annotated coupling
22. GRM1 (Metabotropic glutamate receptor 1) up-regulates the activity of [this protein] by binding.
  Evidence (PMID 37742189; Homo sapiens, HEK-293A cell; Subtype(s): Gq; Source: Martemyanov; Cell line: HEK293T (Martemyanov); % of 1' G protein subtype (GproteinDb merged): 100%): Here, we quantitatively measure the enzymatic activity of GPCRs in living cells and reveal the G protein selectivity of 124 GPCRs with the exact rank order of their G protein preference. Using this information, we establish a classification of GPCRs by functional selectivity, discover the existence of a G12/13-coupled receptor, G15-coupled receptors, and a variety of subclasses for Gi/o-, Gq-, and Gs-coupled receptors, culminating in development of the predictive algorithm of G protein selectivity.
23. GRM5 (Metabotropic glutamate receptor 5) up-regulates the activity of [this protein] by binding.
  Evidence (PMID 37742189; Homo sapiens, HEK-293A cell; Subtype(s): Gq; Source: Bouvier, Martemyanov; Cell line: HEK293T (Bouvier, Martemyanov); % of 1' G protein subtype (GproteinDb merged): 68%): Here, we quantitatively measure the enzymatic activity of GPCRs in living cells and reveal the G protein selectivity of 124 GPCRs with the exact rank order of their G protein preference. Using this information, we establish a classification of GPCRs by functional selectivity, discover the existence of a G12/13-coupled receptor, G15-coupled receptors, and a variety of subclasses for Gi/o-, Gq-, and Gs-coupled receptors, culminating in development of the predictive algorithm of G protein selectivity.
  Evidence (PMID 35302493; Homo sapiens, HEK-293A cell; Subtype(s): Gq; Source: Bouvier, Martemyanov; Cell line: HEK293T (Bouvier, Martemyanov); % of 1' G protein subtype (GproteinDb merged): 68%): This study describes the development and validation of a genetically encoded ebBRET-based biosensor platform allowing live-cell mapping of GPCR-G protein coupling preferences covering 12 heterotrimeric G proteins. Profiling of 100 therapeutically relevant human GPCRs resulted in 1500 pathway-specific concentration-response curves and revealed a great diversity of coupling profiles ranging from exquisite selectivity to broad promiscuity.In our dataset, which is the first using unmodified GPCRs and Gα proteins (except for Gs), 29% of the receptors coupled to only one family, whereas others displayed more promiscuity by coupling to 2, 3, or 4 families (36%, 25%, and 10%, respectively).
24. GRPR (Gastrin-releasing peptide receptor) up-regulates the activity of [this protein] by binding.
  Evidence (PMID 31160049; Homo sapiens, HEK-293A cell; GPCR-Ga dataset): Here we systematically quantified ligand-induced interactions between 148 GPCRs and all 11 unique G alpha subunit C-termini. For each receptor, we probed chimeric G alpha subunit activation via a transforming growth factor-alpha (TGF alpha) shedding response in HEK293 cells lacking endogenous Gq/11- and G12/13- signaling.   We defined positive coupling if any member of the subfamily scored LogRAi ≥ -1 and negative coupling if all of the members scored LogRAi < -1 (Figure 3A-B). ROC analysis gives AUC = 0.78 (Figure S4A) when considering high-confidence known coupling data and suggested a threshold of LogRAi ≥ -1.0 for defining true couplings.   The score associated to this interaction has a LogRAi ≥ -1.0.
  Evidence (PMID 37742189; Homo sapiens, HEK-293A cell; Subtype(s): Gq; Source: Martemyanov; Cell line: HEK293T (Martemyanov); % of 1' G protein subtype (GproteinDb merged): 100%): Here, we quantitatively measure the enzymatic activity of GPCRs in living cells and reveal the G protein selectivity of 124 GPCRs with the exact rank order of their G protein preference. Using this information, we establish a classification of GPCRs by functional selectivity, discover the existence of a G12/13-coupled receptor, G15-coupled receptors, and a variety of subclasses for Gi/o-, Gq-, and Gs-coupled receptors, culminating in development of the predictive algorithm of G protein selectivity.
25. GRPR (Gastrin-releasing peptide receptor) up-regulates [this protein] by binding.
  Evidence (PMID 17251915; Homo sapiens, small cell lung cancer cell): Gastrin-releasing peptide receptors (grpr) are coupled primarily to galfaq, and are highly expressed in many cancers, including small-cell lung cancer
26. HCRTR1 (Orexin/Hypocretin receptor type 1) up-regulates the activity of [this protein] by binding.
  Evidence (PMID 31160049; Homo sapiens, HEK-293A cell; GPCR-Ga dataset): Here we systematically quantified ligand-induced interactions between 148 GPCRs and all 11 unique G alpha subunit C-termini. For each receptor, we probed chimeric G alpha subunit activation via a transforming growth factor-alpha (TGF alpha) shedding response in HEK293 cells lacking endogenous Gq/11- and G12/13- signaling.   We defined positive coupling if any member of the subfamily scored LogRAi ≥ -1 and negative coupling if all of the members scored LogRAi < -1 (Figure 3A-B). ROC analysis gives AUC = 0.78 (Figure S4A) when considering high-confidence known coupling data and suggested a threshold of LogRAi ≥ -1.0 for defining true couplings.   The score associated to this interaction has a LogRAi ≥ -1.0.
  Evidence (PMID 37742189; Homo sapiens, HEK-293A cell; Subtype(s): Gq; Source: Martemyanov; Cell line: HEK293T (Martemyanov); % of 1' G protein subtype (GproteinDb merged): 100%): Here, we quantitatively measure the enzymatic activity of GPCRs in living cells and reveal the G protein selectivity of 124 GPCRs with the exact rank order of their G protein preference. Using this information, we establish a classification of GPCRs by functional selectivity, discover the existence of a G12/13-coupled receptor, G15-coupled receptors, and a variety of subclasses for Gi/o-, Gq-, and Gs-coupled receptors, culminating in development of the predictive algorithm of G protein selectivity.
27. HCRTR2 (Orexin receptor type 2) up-regulates the activity of [this protein] by binding.
  Evidence (PMID 37742189; Homo sapiens, HEK-293A cell; Subtype(s): Gq; Source: Bouvier, Martemyanov; Cell line: HEK293T (Bouvier, Martemyanov); % of 1' G protein subtype (GproteinDb merged): 100%): Here, we quantitatively measure the enzymatic activity of GPCRs in living cells and reveal the G protein selectivity of 124 GPCRs with the exact rank order of their G protein preference. Using this information, we establish a classification of GPCRs by functional selectivity, discover the existence of a G12/13-coupled receptor, G15-coupled receptors, and a variety of subclasses for Gi/o-, Gq-, and Gs-coupled receptors, culminating in development of the predictive algorithm of G protein selectivity.
  Evidence (PMID 31160049; Homo sapiens, HEK-293A cell; GPCR-Ga dataset): Here we systematically quantified ligand-induced interactions between 148 GPCRs and all 11 unique G alpha subunit C-termini. For each receptor, we probed chimeric G alpha subunit activation via a transforming growth factor-alpha (TGF alpha) shedding response in HEK293 cells lacking endogenous Gq/11- and G12/13- signaling.   We defined positive coupling if any member of the subfamily scored LogRAi ≥ -1 and negative coupling if all of the members scored LogRAi < -1 (Figure 3A-B). ROC analysis gives AUC = 0.78 (Figure S4A) when considering high-confidence known coupling data and suggested a threshold of LogRAi ≥ -1.0 for defining true couplings.   The score associated to this interaction has a LogRAi ≥ -1.0.
  Evidence (PMID 35302493; Homo sapiens, HEK-293A cell; Subtype(s): Gq; Source: Bouvier, Martemyanov; Cell line: HEK293T (Bouvier, Martemyanov); % of 1' G protein subtype (GproteinDb merged): 100%): This study describes the development and validation of a genetically encoded ebBRET-based biosensor platform allowing live-cell mapping of GPCR-G protein coupling preferences covering 12 heterotrimeric G proteins. Profiling of 100 therapeutically relevant human GPCRs resulted in 1500 pathway-specific concentration-response curves and revealed a great diversity of coupling profiles ranging from exquisite selectivity to broad promiscuity.In our dataset, which is the first using unmodified GPCRs and Gα proteins (except for Gs), 29% of the receptors coupled to only one family, whereas others displayed more promiscuity by coupling to 2, 3, or 4 families (36%, 25%, and 10%, respectively).
28. HRH1 (Histamine H1 receptor) up-regulates the activity of [this protein] by binding.
  Evidence (PMID 31160049; Homo sapiens, HEK-293A cell; GPCR-Ga dataset): Here we systematically quantified ligand-induced interactions between 148 GPCRs and all 11 unique G alpha subunit C-termini. For each receptor, we probed chimeric G alpha subunit activation via a transforming growth factor-alpha (TGF alpha) shedding response in HEK293 cells lacking endogenous Gq/11- and G12/13- signaling.   We defined positive coupling if any member of the subfamily scored LogRAi ≥ -1 and negative coupling if all of the members scored LogRAi < -1 (Figure 3A-B). ROC analysis gives AUC = 0.78 (Figure S4A) when considering high-confidence known coupling data and suggested a threshold of LogRAi ≥ -1.0 for defining true couplings.   The score associated to this interaction has a LogRAi ≥ -1.0.
  Evidence (PMID 35302493; Homo sapiens, HEK-293A cell; Subtype(s): Gq; Source: Bouvier, Lambert, Martemyanov; Cell line: HEK293T (Bouvier, Martemyanov); HEK293 (Lambert); % of 1' G protein subtype (GproteinDb merged): 98%): This study describes the development and validation of a genetically encoded ebBRET-based biosensor platform allowing live-cell mapping of GPCR-G protein coupling preferences covering 12 heterotrimeric G proteins. Profiling of 100 therapeutically relevant human GPCRs resulted in 1500 pathway-specific concentration-response curves and revealed a great diversity of coupling profiles ranging from exquisite selectivity to broad promiscuity.In our dataset, which is the first using unmodified GPCRs and Gα proteins (except for Gs), 29% of the receptors coupled to only one family, whereas others displayed more promiscuity by coupling to 2, 3, or 4 families (36%, 25%, and 10%, respectively).
  Evidence (PMID 31142646; Homo sapiens, HEK-293A cell; Subtype(s): Gq; Source: Bouvier, Lambert, Martemyanov; Cell line: HEK293T (Bouvier, Martemyanov); HEK293 (Lambert); % of 1' G protein subtype (GproteinDb merged): 98%): Here, we directly assess coupling between 14 representative GPCRs and 16 Gα subunits, including one wild-type Gα subunit from each of the four families and 12 chimeras with exchanged C termini. We use a sensitive bioluminescence resonance energy transfer (BRET) assay that provides control over both ligand and nucleotide binding, and allows direct comparison across G protein families. We find that the Gs- and Gq-coupled receptors we studied are relatively promiscuous and always couple to some extent to Gi1 heterotrimers. In contrast, Gi-coupled receptors are more selective. Our results with Gα subunit chimeras show that the Gα C terminus is important for coupling selectivity, but no more so than the Gα subunit core.
  Evidence (PMID 37742189; Homo sapiens, HEK-293A cell; Subtype(s): Gq; Source: Bouvier, Lambert, Martemyanov; Cell line: HEK293T (Bouvier, Martemyanov); HEK293 (Lambert); % of 1' G protein subtype (GproteinDb merged): 98%): Here, we quantitatively measure the enzymatic activity of GPCRs in living cells and reveal the G protein selectivity of 124 GPCRs with the exact rank order of their G protein preference. Using this information, we establish a classification of GPCRs by functional selectivity, discover the existence of a G12/13-coupled receptor, G15-coupled receptors, and a variety of subclasses for Gi/o-, Gq-, and Gs-coupled receptors, culminating in development of the predictive algorithm of G protein selectivity.
29. HRH2 (Histamine H2 receptor) up-regulates the activity of [this protein] by binding.
  Evidence (PMID 31160049; Homo sapiens; GPCR-Ga dataset): Here we systematically quantified ligand-induced interactions between 148 GPCRs and all 11 unique G alpha subunit C-termini. For each receptor, we probed chimeric G alpha subunit activation via a transforming growth factor-alpha (TGF alpha) shedding response in HEK293 cells lacking endogenous Gq/11- and G12/13- signaling.   We defined positive coupling if any member of the subfamily scored LogRAi ≥ -1 and negative coupling if all of the members scored LogRAi < -1 (Figure 3A-B). ROC analysis gives AUC = 0.78 (Figure S4A) when considering high-confidence known coupling data and suggested a threshold of LogRAi ≥ -1.0 for defining true couplings.   The score associated to this interaction has a LogRAi ≥ -1.0.
  Evidence (PMID 31142646; Homo sapiens, HEK-293A cell; Subtype(s): GsL; Source: Bouvier, Lambert, Martemyanov; Cell line: HEK293T (Bouvier, Martemyanov); HEK293 (Lambert); % of 1' G protein subtype (GproteinDb merged): 75%): Here, we directly assess coupling between 14 representative GPCRs and 16 Gα subunits, including one wild-type Gα subunit from each of the four families and 12 chimeras with exchanged C termini. We use a sensitive bioluminescence resonance energy transfer (BRET) assay that provides control over both ligand and nucleotide binding, and allows direct comparison across G protein families. We find that the Gs- and Gq-coupled receptors we studied are relatively promiscuous and always couple to some extent to Gi1 heterotrimers. In contrast, Gi-coupled receptors are more selective. Our results with Gα subunit chimeras show that the Gα C terminus is important for coupling selectivity, but no more so than the Gα subunit core.
30. HTR1A (5-hydroxytryptamine receptor 1A) up-regulates the activity of [this protein] by binding.
  Evidence (PMID 31160049; Homo sapiens, HEK-293A cell; GPCR-Ga dataset): Here we systematically quantified ligand-induced interactions between 148 GPCRs and all 11 unique G alpha subunit C-termini. For each receptor, we probed chimeric G alpha subunit activation via a transforming growth factor-alpha (TGF alpha) shedding response in HEK293 cells lacking endogenous Gq/11- and G12/13- signaling.   We defined positive coupling if any member of the subfamily scored LogRAi ≥ -1 and negative coupling if all of the members scored LogRAi < -1 (Figure 3A-B). ROC analysis gives AUC = 0.78 (Figure S4A) when considering high-confidence known coupling data and suggested a threshold of LogRAi ≥ -1.0 for defining true couplings.   The score associated to this interaction has a LogRAi ≥ -1.0.
31. HTR2A (5-hydroxytryptamine receptor 2A) up-regulates the activity of [this protein] by binding.
  Evidence (PMID 31160049; Homo sapiens, HEK-293A cell; GPCR-Ga dataset): Here we systematically quantified ligand-induced interactions between 148 GPCRs and all 11 unique G alpha subunit C-termini. For each receptor, we probed chimeric G alpha subunit activation via a transforming growth factor-alpha (TGF alpha) shedding response in HEK293 cells lacking endogenous Gq/11- and G12/13- signaling.   We defined positive coupling if any member of the subfamily scored LogRAi ≥ -1 and negative coupling if all of the members scored LogRAi < -1 (Figure 3A-B). ROC analysis gives AUC = 0.78 (Figure S4A) when considering high-confidence known coupling data and suggested a threshold of LogRAi ≥ -1.0 for defining true couplings.   The score associated to this interaction has a LogRAi ≥ -1.0.
  Evidence (PMID 35302493; Homo sapiens, HEK-293A cell; Subtype(s): Gq; Source: Bouvier, Lambert, Martemyanov; Cell line: HEK293T (Bouvier, Martemyanov); HEK293 (Lambert); % of 1' G protein subtype (GproteinDb merged): 74%): This study describes the development and validation of a genetically encoded ebBRET-based biosensor platform allowing live-cell mapping of GPCR-G protein coupling preferences covering 12 heterotrimeric G proteins. Profiling of 100 therapeutically relevant human GPCRs resulted in 1500 pathway-specific concentration-response curves and revealed a great diversity of coupling profiles ranging from exquisite selectivity to broad promiscuity.In our dataset, which is the first using unmodified GPCRs and Gα proteins (except for Gs), 29% of the receptors coupled to only one family, whereas others displayed more promiscuity by coupling to 2, 3, or 4 families (36%, 25%, and 10%, respectively).
  Evidence (PMID 37742189; Homo sapiens, HEK-293A cell; Subtype(s): Gq; Source: Bouvier, Lambert, Martemyanov; Cell line: HEK293T (Bouvier, Martemyanov); HEK293 (Lambert); % of 1' G protein subtype (GproteinDb merged): 74%): Here, we quantitatively measure the enzymatic activity of GPCRs in living cells and reveal the G protein selectivity of 124 GPCRs with the exact rank order of their G protein preference. Using this information, we establish a classification of GPCRs by functional selectivity, discover the existence of a G12/13-coupled receptor, G15-coupled receptors, and a variety of subclasses for Gi/o-, Gq-, and Gs-coupled receptors, culminating in development of the predictive algorithm of G protein selectivity.
32. HTR2B (5-hydroxytryptamine receptor 2B) up-regulates the activity of [this protein] by binding.
  Evidence (PMID 31160049; Homo sapiens, HEK-293A cell; GPCR-Ga dataset): Here we systematically quantified ligand-induced interactions between 148 GPCRs and all 11 unique G alpha subunit C-termini. For each receptor, we probed chimeric G alpha subunit activation via a transforming growth factor-alpha (TGF alpha) shedding response in HEK293 cells lacking endogenous Gq/11- and G12/13- signaling.   We defined positive coupling if any member of the subfamily scored LogRAi ≥ -1 and negative coupling if all of the members scored LogRAi < -1 (Figure 3A-B). ROC analysis gives AUC = 0.78 (Figure S4A) when considering high-confidence known coupling data and suggested a threshold of LogRAi ≥ -1.0 for defining true couplings.   The score associated to this interaction has a LogRAi ≥ -1.0.
  Evidence (PMID 37742189; Homo sapiens, HEK-293A cell; Subtype(s): Gq; Source: Bouvier, Martemyanov; Cell line: HEK293T (Bouvier, Martemyanov); % of 1' G protein subtype (GproteinDb merged): 100%): Here, we quantitatively measure the enzymatic activity of GPCRs in living cells and reveal the G protein selectivity of 124 GPCRs with the exact rank order of their G protein preference. Using this information, we establish a classification of GPCRs by functional selectivity, discover the existence of a G12/13-coupled receptor, G15-coupled receptors, and a variety of subclasses for Gi/o-, Gq-, and Gs-coupled receptors, culminating in development of the predictive algorithm of G protein selectivity.
  Evidence (PMID 35302493; Homo sapiens, HEK-293A cell; Subtype(s): Gq; Source: Bouvier, Martemyanov; Cell line: HEK293T (Bouvier, Martemyanov); % of 1' G protein subtype (GproteinDb merged): 100%): This study describes the development and validation of a genetically encoded ebBRET-based biosensor platform allowing live-cell mapping of GPCR-G protein coupling preferences covering 12 heterotrimeric G proteins. Profiling of 100 therapeutically relevant human GPCRs resulted in 1500 pathway-specific concentration-response curves and revealed a great diversity of coupling profiles ranging from exquisite selectivity to broad promiscuity.In our dataset, which is the first using unmodified GPCRs and Gα proteins (except for Gs), 29% of the receptors coupled to only one family, whereas others displayed more promiscuity by coupling to 2, 3, or 4 families (36%, 25%, and 10%, respectively).
33. HTR2C (5-hydroxytryptamine receptor 2C) up-regulates the activity of [this protein] by binding.
  Evidence (PMID 37742189; Homo sapiens, HEK-293A cell; Subtype(s): Gq; Source: Martemyanov; Cell line: HEK293T (Martemyanov); % of 1' G protein subtype (GproteinDb merged): 50%): Here, we quantitatively measure the enzymatic activity of GPCRs in living cells and reveal the G protein selectivity of 124 GPCRs with the exact rank order of their G protein preference. Using this information, we establish a classification of GPCRs by functional selectivity, discover the existence of a G12/13-coupled receptor, G15-coupled receptors, and a variety of subclasses for Gi/o-, Gq-, and Gs-coupled receptors, culminating in development of the predictive algorithm of G protein selectivity.
  Evidence (PMID 31160049; Homo sapiens; GPCR-Ga dataset): Here we systematically quantified ligand-induced interactions between 148 GPCRs and all 11 unique G alpha subunit C-termini. For each receptor, we probed chimeric G alpha subunit activation via a transforming growth factor-alpha (TGF alpha) shedding response in HEK293 cells lacking endogenous Gq/11- and G12/13- signaling.   We defined positive coupling if any member of the subfamily scored LogRAi ≥ -1 and negative coupling if all of the members scored LogRAi < -1 (Figure 3A-B). ROC analysis gives AUC = 0.78 (Figure S4A) when considering high-confidence known coupling data and suggested a threshold of LogRAi ≥ -1.0 for defining true couplings.   The score associated to this interaction has a LogRAi ≥ -1.0.
34. HTR4 (5-hydroxytryptamine receptor 4) up-regulates the activity of [this protein] by binding.
  Evidence (PMID 31160049; Homo sapiens, HEK-293A cell; GPCR-Ga dataset): Here we systematically quantified ligand-induced interactions between 148 GPCRs and all 11 unique G alpha subunit C-termini. For each receptor, we probed chimeric G alpha subunit activation via a transforming growth factor-alpha (TGF alpha) shedding response in HEK293 cells lacking endogenous Gq/11- and G12/13- signaling.   We defined positive coupling if any member of the subfamily scored LogRAi ≥ -1 and negative coupling if all of the members scored LogRAi < -1 (Figure 3A-B). ROC analysis gives AUC = 0.78 (Figure S4A) when considering high-confidence known coupling data and suggested a threshold of LogRAi ≥ -1.0 for defining true couplings.   The score associated to this interaction has a LogRAi ≥ -1.0.
35. HTR6 (5-hydroxytryptamine receptor 6) up-regulates the activity of [this protein] by binding.
  Evidence (PMID 31160049; Homo sapiens, HEK-293A cell; GPCR-Ga dataset): Here we systematically quantified ligand-induced interactions between 148 GPCRs and all 11 unique G alpha subunit C-termini. For each receptor, we probed chimeric G alpha subunit activation via a transforming growth factor-alpha (TGF alpha) shedding response in HEK293 cells lacking endogenous Gq/11- and G12/13- signaling.   We defined positive coupling if any member of the subfamily scored LogRAi ≥ -1 and negative coupling if all of the members scored LogRAi < -1 (Figure 3A-B). ROC analysis gives AUC = 0.78 (Figure S4A) when considering high-confidence known coupling data and suggested a threshold of LogRAi ≥ -1.0 for defining true couplings.   The score associated to this interaction has a LogRAi ≥ -1.0.
36. HTR7 (5-hydroxytryptamine receptor 7) up-regulates the activity of [this protein] by binding.
  Evidence (PMID 31160049; Homo sapiens, HEK-293A cell; GPCR-Ga dataset): Here we systematically quantified ligand-induced interactions between 148 GPCRs and all 11 unique G alpha subunit C-termini. For each receptor, we probed chimeric G alpha subunit activation via a transforming growth factor-alpha (TGF alpha) shedding response in HEK293 cells lacking endogenous Gq/11- and G12/13- signaling.   We defined positive coupling if any member of the subfamily scored LogRAi ≥ -1 and negative coupling if all of the members scored LogRAi < -1 (Figure 3A-B). ROC analysis gives AUC = 0.78 (Figure S4A) when considering high-confidence known coupling data and suggested a threshold of LogRAi ≥ -1.0 for defining true couplings.   The score associated to this interaction has a LogRAi ≥ -1.0.
37. KISS1R (KiSS-1 receptor) up-regulates the activity of [this protein] by binding.
  Evidence (PMID 31160049; Homo sapiens, HEK-293A cell; GPCR-Ga dataset): Here we systematically quantified ligand-induced interactions between 148 GPCRs and all 11 unique G alpha subunit C-termini. For each receptor, we probed chimeric G alpha subunit activation via a transforming growth factor-alpha (TGF alpha) shedding response in HEK293 cells lacking endogenous Gq/11- and G12/13- signaling.   We defined positive coupling if any member of the subfamily scored LogRAi ≥ -1 and negative coupling if all of the members scored LogRAi < -1 (Figure 3A-B). ROC analysis gives AUC = 0.78 (Figure S4A) when considering high-confidence known coupling data and suggested a threshold of LogRAi ≥ -1.0 for defining true couplings.   The score associated to this interaction has a LogRAi ≥ -1.0.
  Evidence (PMID 37742189; Homo sapiens, HEK-293A cell; Subtype(s): Gq; Source: Martemyanov; Cell line: HEK293T (Martemyanov); % of 1' G protein subtype (GproteinDb merged): 100%): Here, we quantitatively measure the enzymatic activity of GPCRs in living cells and reveal the G protein selectivity of 124 GPCRs with the exact rank order of their G protein preference. Using this information, we establish a classification of GPCRs by functional selectivity, discover the existence of a G12/13-coupled receptor, G15-coupled receptors, and a variety of subclasses for Gi/o-, Gq-, and Gs-coupled receptors, culminating in development of the predictive algorithm of G protein selectivity.
38. LPAR (protein family: LPAR1, LPAR2, LPAR3) up-regulates [this protein] by binding.
  Evidence (PMID 20331961; Homo sapiens; inferred from 70% family members): The receptor, now called lpa1, is a gpcr that couples to heterotrimeric g proteins (gi, gq, g12/13alpha subunits)
39. LPAR1 (Lysophosphatidic acid receptor 1) up-regulates [this protein] by binding.
  Evidence (PMID 20331961; Homo sapiens): The receptor, now called lpa1, is a gpcr that couples to heterotrimeric g proteins (gi, gq, g12/13alpha subunits)
40. LPAR1 (Lysophosphatidic acid receptor 1) up-regulates the activity of [this protein] by binding.
  Evidence (PMID 31160049; Homo sapiens, HEK-293A cell; GPCR-Ga dataset): Here we systematically quantified ligand-induced interactions between 148 GPCRs and all 11 unique G alpha subunit C-termini. For each receptor, we probed chimeric G alpha subunit activation via a transforming growth factor-alpha (TGF alpha) shedding response in HEK293 cells lacking endogenous Gq/11- and G12/13- signaling.   We defined positive coupling if any member of the subfamily scored LogRAi ≥ -1 and negative coupling if all of the members scored LogRAi < -1 (Figure 3A-B). ROC analysis gives AUC = 0.78 (Figure S4A) when considering high-confidence known coupling data and suggested a threshold of LogRAi ≥ -1.0 for defining true couplings.   The score associated to this interaction has a LogRAi ≥ -1.0.
  Evidence (PMID 35302493; Homo sapiens, HEK-293A cell; Subtype(s): Gq; Source: Bouvier; Cell line: HEK293T (Bouvier); % of 1' G protein subtype (GproteinDb merged): 73%): This study describes the development and validation of a genetically encoded ebBRET-based biosensor platform allowing live-cell mapping of GPCR-G protein coupling preferences covering 12 heterotrimeric G proteins. Profiling of 100 therapeutically relevant human GPCRs resulted in 1500 pathway-specific concentration-response curves and revealed a great diversity of coupling profiles ranging from exquisite selectivity to broad promiscuity.In our dataset, which is the first using unmodified GPCRs and Gα proteins (except for Gs), 29% of the receptors coupled to only one family, whereas others displayed more promiscuity by coupling to 2, 3, or 4 families (36%, 25%, and 10%, respectively).

Regulated entity: GNAQ (part 2 of 3)
Identifier: P50148
Protein name: Guanine nucleotide-binding protein G(q) subunit alpha